SynGO synapse annotation of Rapsn
GO-CAM causal activity model. Organism: Mus musculus.
Rationale: Rapsyn is a protein of the NMJ postsynaptic density. It is known to bind AChRs and actin. Rapsyn is needed for the clustering of AChRs at the NMJ. When expressed in heterologous cells Rapsyn by itself is able to aggregate and cluster nAChRs. Because of the nAChR clustering properties and the interaction with the actin cytoskeleton Rapsyn is generally considered a postsynaptic scaffold ('structural constituent of postsynaptic specialization') that localizes NTRs to the postsynapse. This paper shows that the nACHR clustering role of Rapsyn depends on its enzymatic modification of this receptor. Fig.2: "Inability of C366A Rapsyn to Rescue NMJ Deficits in Rapsyn Null Mutant Mice" - "Expression of WT rapsyn in null mice prevented null mice from dying and the NMJs were observed in R-/-;HSA-RWT mice (Figures 2A and 2B), demonstrating that muscle expression of WT rapsyn is able to rescue NMJ deficits of rapsyn null mice. In contrast, R-/-;HSA-RC366A mice died soon after birth with cyanosis, a sign of inability to breathe, suggesting that the C366A mutant is unable to rescue." Fig.S2+3: - "The C366A mutation seemed to have little effect on rapsyn protein stability in HEK293T cells (Figure S2A) and on its binding to actin (Figure S2B)." - "As shown in Figures S2D and S2E, C366A associated with AChR subunits as WT control. Next, we determined whether the enzyme activity of rapsyn regulates AChR cluster formation. Ideally, agrin-induced AChR clusters in muscle cells may serve as a readout; however, increasing rapsyn levels in cultured muscle cells are known to inhibit agrin-induced clusters (Han et al., 1999; Yoshihara and Hall, 1993)." - "Rapsyn overexpression causes AChR to form aggregates in non-muscle cells (Froehner et al., 1990; Gillespie et al., 1996; Phillips et al., 1991), and we investigated whether this event requires the enzymatic activity of rapsyn. As shown in Figure 3A, α, β, γ, and δ AChR subunits, when expressed in combination, did not form aggregates in control HEK293T cells that were transfected with GFP. However, co-expression of rapsyn-GFP or rapsyn alone led to the formation of AChR aggregates (Figures 3A, 3B, and S3A)." Fig.7: "Aberrant NMJ Formation in Rapsyn C366A Mutant Mice" - "To characterize the NMJ, we stained muscles of WT and RCA/CA mice whole mount for AChR and nerve terminals, together with rapsyn null (R-/-) mice as control. As shown in Figure 7A, RCA/CA mice did not form AChR clusters in diaphragm muscles (Figures 7A and 7B) and in other muscles including tibialis anterior muscles (Figure S6H), resembling the phenotypes of rapsyn null mice (Gautam et al., 1995). On the other hand, motor nerve terminals of diaphragm muscles in both RCA/CA and rapsyn null mice failed to stop in the central region of muscle fibers and branched extensively (Figures 7A and 7B). Consequently, the length of secondary branches was increased in RCA/CA and rapsyn null mice, compared with WT mice (Figures 7A, 7B, and 7D). At the level of electron microscopy, junctional folds could be frequently identified in WT muscles. Opposed to junctional folds were axon terminals filled with homogeneous synaptic vesicles. Active zones were occasionally visible on the presynaptic membrane where vesicles were clustered (Figure S6I). In muscles of RCA/CA mice, axon terminals were identifiable with synaptic vesicles.". Experimental description: - "Rapsyn null (R-/-) mice were generously provided by Dr. Peter Noakes..." - Species of over-expressed Rapsyn is not stated in the publication.

Annotated activities:
1. activity of Rapsn [cell-based assay, confocal microscopy, direct assay, immunodetection assay, knockout, over expression analysis: PMID 27839998]
   part of: neurotransmitter receptor localization to postsynaptic specialization membrane (occurs in neuromuscular junction) [PMID 27839998]

Gene products: Rapsn